1,6-anhydro-N-acetylmuramate degradation in Saccharophagus degradans (strain 2-40 / ATCC 43961 / DSM 17024)

Class: Amino-sugar metabolism

Member: Anhydro-N-acetylmuramic acid kinase, gene anmK (Sde_1086), UniProt Q21LT1, EC 2.7.1.170
  1,6-anhydro-N-acetyl-beta-muramate + ATP + H2O = N-acetyl-D-muramate 6-phosphate + ADP + H(+) [RHEA:24952]
  Evidence for the pathway: by sequence model
